amylose(n-1) (cpd16143) in ModelSEED biochemistry

Synonyms: Amylose (n-1)

Formed in:
- H2O + amylose(n) <=> D-Glucose + amylose(n-1) (rxn11058)
Consumed in:
- H2O + UDP-glucose + amylose(n-1) <=> UDP + H+ + Amylose (rxn10383)
- ADP-D-glucose + amylose(n-1) <=> ADP + Amylose (rxn11053)
- Phosphate + amylose(n-1) <=> Glucose-1-phosphate + Amylose (rxn11163)